RHEA:57912: 5-phospho-L-glutamyl-tRNA(Gln) + NH4(+) = L-glutaminyl-tRNA(Gln) + phosphate + H(+) (part 2 of 3)

Left side:
- 5-phospho-L-glutamyl-tRNA(Gln): GENERIC:15032; reactive part 3'-(5-phosphooxy-L-glutamate)adenylyl group (CHEBI:142449)
- NH4(+) [ammonium]: CHEBI:28938; formula H4N, charge 1; SMILES [NH4+]
Right side:
- L-glutaminyl-tRNA(Gln): GENERIC:9681; reactive part 3'-(L-glutaminyl)adenylyl group (CHEBI:78521)
- phosphate [hydrogenphosphate]: CHEBI:43474; formula HO4P, charge -2; SMILES O=P([O-])([O-])O
- H(+) [hydron]: CHEBI:15378; formula H, charge 1; SMILES [H+]
Reaction SMILES (left to right): *P(=O)([O-])OC[C@H]1O[C@@H](N2C=NC3=C2N=CN=C3N)[C@H](O)[C@@H]1OC(=O)[C@@H]([NH3+])CCC(=O)OP(=O)([O-])[O-].[H][N+]([H])([H])[H]>>*P(=O)([O-])OC[C@H]1O[C@@H](N2C=NC3=C2N=CN=C3N)[C@H](O)[C@@H]1OC(=O)[C@@H]([NH3+])CCC(N)=O.O=P([O-])([O-])O.[H+]
Status: approved, chemically balanced.
Cross-references: MetaCyc RXN-20083
Comment: Added relationship:RHEA:57908 part of RHEA:17521

- Ehrlichia ruminantium (strain Gardel): gatB, Aspartyl/glutamyl-tRNA(Asn/Gln) amidotransferase subunit B (Q5FHD2; by sequence model)
- Ehrlichia ruminantium (strain Welgevonden): gatB, Aspartyl/glutamyl-tRNA(Asn/Gln) amidotransferase subunit B (Q5HBP2; by sequence model)
- Ehrlichia sennetsu (strain ATCC VR-367 / Miyayama) (Neorickettsia sennetsu): gatB, Aspartyl/glutamyl-tRNA(Asn/Gln) amidotransferase subunit B (Q2GEW1; by sequence model)
- Elusimicrobium minutum (strain Pei191): gatB, Aspartyl/glutamyl-tRNA(Asn/Gln) amidotransferase subunit B (B2KE80; by sequence model)
- Endomicrobium trichonymphae: gatB, Aspartyl/glutamyl-tRNA(Asn/Gln) amidotransferase subunit B (B1GZD2; by sequence model)
- Enterococcus faecalis (strain ATCC 700802 / V583): gatB, Aspartyl/glutamyl-tRNA(Asn/Gln) amidotransferase subunit B (Q837V2; by sequence model)
- Eremothecium gossypii (strain ATCC 10895 / CBS 109.51 / FGSC 9923 / NRRL Y-1056) (Yeast) (Ashbya gossypii): PET112, Glutamyl-tRNA(Gln) amidotransferase subunit B, mitochondrial (Q751Q9; by sequence model)
- Erythrobacter litoralis (strain HTCC2594): gatB, Aspartyl/glutamyl-tRNA(Asn/Gln) amidotransferase subunit B (Q2ND71; by sequence model)
- Finegoldia magna (strain ATCC 29328 / DSM 20472 / WAL 2508) (Peptostreptococcus magnus): gatB, Aspartyl/glutamyl-tRNA(Asn/Gln) amidotransferase subunit B (B0RZW3; by sequence model)
- Francisella tularensis subsp. holarctica (strain FTNF002-00 / FTA): gatB, Aspartyl/glutamyl-tRNA(Asn/Gln) amidotransferase subunit B (A7NEM0; by sequence model)
- Francisella tularensis subsp. holarctica (strain LVS): gatB, Aspartyl/glutamyl-tRNA(Asn/Gln) amidotransferase subunit B (Q2A1D9; by sequence model)
- Francisella tularensis subsp. holarctica (strain OSU18): gatB, Aspartyl/glutamyl-tRNA(Asn/Gln) amidotransferase subunit B (Q0BK41; by sequence model)
- Francisella tularensis subsp. mediasiatica (strain FSC147): gatB, Aspartyl/glutamyl-tRNA(Asn/Gln) amidotransferase subunit B (B2SEM7; by sequence model)
- Francisella tularensis subsp. novicida (strain ATCC 15482 / CCUG 33449 / U112): gatB, Aspartyl/glutamyl-tRNA(Asn/Gln) amidotransferase subunit B (A0Q8I1; by sequence model)
- Francisella tularensis subsp. tularensis (strain FSC 198): gatB, Aspartyl/glutamyl-tRNA(Asn/Gln) amidotransferase subunit B (Q14K48; by sequence model)
- Francisella tularensis subsp. tularensis (strain SCHU S4 / Schu 4): gatB, Aspartyl/glutamyl-tRNA(Asn/Gln) amidotransferase subunit B (Q5NIP5; by sequence model)
- Francisella tularensis subsp. tularensis (strain WY96-3418): gatB, Aspartyl/glutamyl-tRNA(Asn/Gln) amidotransferase subunit B (A4IVY4; by sequence model)
- Frankia casuarinae (strain DSM 45818 / CECT 9043 / HFP020203 / CcI3): gatB, Aspartyl/glutamyl-tRNA(Asn/Gln) amidotransferase subunit B (Q2J6U8; by sequence model)
- Fusarium vanettenii (strain ATCC MYA-4622 / CBS 123669 / FGSC 9596 / NRRL 45880 / 77-13-4) (Fusarium solani subsp. pisi): NECHADRAFT_39102, Glutamyl-tRNA(Gln) amidotransferase subunit B, mitochondrial (C7YPY3; by sequence model)
- Fusobacterium nucleatum subsp. nucleatum (strain ATCC 25586 / DSM 15643 / BCRC 10681 / CIP 101130 / JCM 8532 / KCTC 2640 / LMG 13131 / VPI 4355): gatB, Aspartyl/glutamyl-tRNA(Asn/Gln) amidotransferase subunit B (Q8R680; by sequence model)
- Geobacillus kaustophilus (strain HTA426): gatB, Aspartyl/glutamyl-tRNA(Asn/Gln) amidotransferase subunit B (Q5L3B2; by sequence model)
- Geobacillus stearothermophilus (Bacillus stearothermophilus): gatB, Aspartyl/glutamyl-tRNA(Asn/Gln) amidotransferase subunit B (Q93LE1; by sequence model)
- Geobacillus thermodenitrificans (strain NG80-2): gatB, Aspartyl/glutamyl-tRNA(Asn/Gln) amidotransferase subunit B (A4IJZ3; by sequence model)
- Geobacter metallireducens (strain ATCC 53774 / DSM 7210 / GS-15): gatB, Aspartyl/glutamyl-tRNA(Asn/Gln) amidotransferase subunit B (Q39ZK2; by sequence model)
- Geobacter sp. (strain M21): gatB, Aspartyl/glutamyl-tRNA(Asn/Gln) amidotransferase subunit B (C6E6Z3; by sequence model)
- Geobacter sulfurreducens (strain ATCC 51573 / DSM 12127 / PCA): gatB, Aspartyl/glutamyl-tRNA(Asn/Gln) amidotransferase subunit B (P61343; by sequence model)
- Geotalea daltonii (strain DSM 22248 / JCM 15807 / FRC-32) (Geobacter daltonii): gatB, Aspartyl/glutamyl-tRNA(Asn/Gln) amidotransferase subunit B (B9LZ19; by sequence model)
- Geotalea uraniireducens (strain Rf4) (Geobacter uraniireducens): gatB, Aspartyl/glutamyl-tRNA(Asn/Gln) amidotransferase subunit B (A5G9J8; by sequence model)
- Gillisella ampelina (strain ATCC BAA-846 / DSM 112012 / S4) (Agrobacterium vitis): gatB, Aspartyl/glutamyl-tRNA(Asn/Gln) amidotransferase subunit B (B9JVJ7; by sequence model)
- Gloeobacter violaceus (strain ATCC 29082 / PCC 7421): gatB, Aspartyl/glutamyl-tRNA(Asn/Gln) amidotransferase subunit B (Q7NI42; by sequence model)
- Gloeothece citriformis (strain PCC 7424) (Cyanothece sp. (strain PCC 7424)): gatB, Aspartyl/glutamyl-tRNA(Asn/Gln) amidotransferase subunit B (B7KGN0; by sequence model)
- Gluconobacter oxydans (strain 621H) (Gluconobacter suboxydans): gatB, Aspartyl/glutamyl-tRNA(Asn/Gln) amidotransferase subunit B (Q5FND4; by sequence model)
- Granulibacter bethesdensis (strain ATCC BAA-1260 / CGDNIH1): gatB, Aspartyl/glutamyl-tRNA(Asn/Gln) amidotransferase subunit B (Q0BTK1; by sequence model)
- Hahella chejuensis (strain KCTC 2396): gatB, Aspartyl/glutamyl-tRNA(Asn/Gln) amidotransferase subunit B (Q2SBG4; by sequence model)
- Halalkalibacterium halodurans (strain ATCC BAA-125 / DSM 18197 / FERM 7344 / JCM 9153 / C-125) (Bacillus halodurans): gatB, Aspartyl/glutamyl-tRNA(Asn/Gln) amidotransferase subunit B (Q9Z9X0; by sequence model)
- Haloarcula marismortui (strain ATCC 43049 / DSM 3752 / JCM 8966 / VKM B-1809) (Halobacterium marismortui): gatB, Aspartyl/glutamyl-tRNA(Asn/Gln) amidotransferase subunit B (Q5V1P6; by sequence model)
- Halobacterium salinarum (strain ATCC 700922 / JCM 11081 / NRC-1) (Halobacterium halobium): gatB, Aspartyl/glutamyl-tRNA(Asn/Gln) amidotransferase subunit B (Q9HS93; by sequence model)
- Haloquadratum walsbyi (strain DSM 16790 / HBSQ001): gatB, Aspartyl/glutamyl-tRNA(Asn/Gln) amidotransferase subunit B (Q18KP9; by sequence model)
- Halorhodospira halophila (strain DSM 244 / SL1) (Ectothiorhodospira halophila (strain DSM 244 / SL1)): gatB, Aspartyl/glutamyl-tRNA(Asn/Gln) amidotransferase subunit B (A1WVR6; by sequence model)
- Helicobacter hepaticus (strain ATCC 51449 / 3B1): gatB, Aspartyl/glutamyl-tRNA(Asn/Gln) amidotransferase subunit B (Q7VI13; by sequence model)
- Helicobacter pylori (strain ATCC 700392 / 26695) (Campylobacter pylori): gatB, Aspartyl/glutamyl-tRNA(Asn/Gln) amidotransferase subunit B (O25372; by sequence model)
- Helicobacter pylori (strain HPAG1): gatB, Aspartyl/glutamyl-tRNA(Asn/Gln) amidotransferase subunit B (Q1CTL2; by sequence model)
- Helicobacter pylori (strain J99 / ATCC 700824) (Campylobacter pylori J99): gatB, Aspartyl/glutamyl-tRNA(Asn/Gln) amidotransferase subunit B (Q9ZLH6; by sequence model)
- Herminiimonas arsenicoxydans: gatB, Aspartyl/glutamyl-tRNA(Asn/Gln) amidotransferase subunit B (A4G1L3; by sequence model)
- Herpetosiphon aurantiacus (strain ATCC 23779 / DSM 785 / 114-95): gatB, Aspartyl/glutamyl-tRNA(Asn/Gln) amidotransferase subunit B (A9B5C4; by sequence model)
- Homo sapiens (Human): GATB, Glutamyl-tRNA(Gln) amidotransferase subunit B, mitochondrial (O75879; by sequence model)
- Hydrogenovibrio crunogenus (strain DSM 25203 / XCL-2) (Thiomicrospira crunogena): gatB, Aspartyl/glutamyl-tRNA(Asn/Gln) amidotransferase subunit B (Q31F54; by sequence model)
- Jannaschia sp. (strain CCS1): gatB, Aspartyl/glutamyl-tRNA(Asn/Gln) amidotransferase subunit B (Q28R79; by sequence model)
- Janthinobacterium sp. (strain Marseille) (Minibacterium massiliensis): gatB, Aspartyl/glutamyl-tRNA(Asn/Gln) amidotransferase subunit B (A6SUD6; by sequence model)
- Kineococcus radiotolerans (strain ATCC BAA-149 / DSM 14245 / SRS30216): gatB, Aspartyl/glutamyl-tRNA(Asn/Gln) amidotransferase subunit B (A6W7L8; by sequence model)
- Kluyveromyces lactis (strain ATCC 8585 / CBS 2359 / DSM 70799 / NBRC 1267 / NRRL Y-1140 / WM37) (Yeast) (Candida sphaerica): PET112, Glutamyl-tRNA(Gln) amidotransferase subunit B, mitochondrial (Q6CMF5; by sequence model)
- Komagataella phaffii (strain GS115 / ATCC 20864) (Yeast) (Pichia pastoris): PET112, Glutamyl-tRNA(Gln) amidotransferase subunit B, mitochondrial (C4R8P2; by sequence model)
- Laccaria bicolor (strain S238N-H82 / ATCC MYA-4686) (Bicoloured deceiver) (Laccaria laccata var. bicolor): LACBIDRAFT_231681, Glutamyl-tRNA(Gln) amidotransferase subunit B, mitochondrial (B0CXE1; by sequence model)
- Lachancea thermotolerans (strain ATCC 56472 / CBS 6340 / NRRL Y-8284) (Yeast) (Kluyveromyces thermotolerans): PET112, Glutamyl-tRNA(Gln) amidotransferase subunit B, mitochondrial (C5DE55; by sequence model)
- Lachnoclostridium phytofermentans (strain ATCC 700394 / DSM 18823 / ISDg) (Clostridium phytofermentans): gatB, Aspartyl/glutamyl-tRNA(Asn/Gln) amidotransferase subunit B (A9KJ27; by sequence model)
- Lachnospira eligens (strain ATCC 27750 / DSM 3376 / VPI C15-48 / C15-B4) (Eubacterium eligens): gatB, Aspartyl/glutamyl-tRNA(Asn/Gln) amidotransferase subunit B (C4Z3J5; by sequence model)
- Lacticaseibacillus casei (strain BL23) (Lactobacillus casei): gatB, Aspartyl/glutamyl-tRNA(Asn/Gln) amidotransferase subunit B (B3WD58; by sequence model)
- Lacticaseibacillus paracasei (strain ATCC 334 / BCRC 17002 / CCUG 31169 / CIP 107868 / KCTC 3260 / NRRL B-441) (Lactobacillus paracasei): gatB, Aspartyl/glutamyl-tRNA(Asn/Gln) amidotransferase subunit B (Q03AB9; by sequence model)
- Lactiplantibacillus plantarum (strain ATCC BAA-793 / NCIMB 8826 / WCFS1) (Lactobacillus plantarum): gatB, Aspartyl/glutamyl-tRNA(Asn/Gln) amidotransferase subunit B (Q88XP6; by sequence model)
- Lactobacillus acidophilus (strain ATCC 700396 / NCK56 / N2 / NCFM): gatB, Aspartyl/glutamyl-tRNA(Asn/Gln) amidotransferase subunit B (Q5FLL0; by sequence model)
- Lactobacillus delbrueckii subsp. bulgaricus (strain ATCC 11842 / DSM 20081 / BCRC 10696 / JCM 1002 / NBRC 13953 / NCIMB 11778 / NCTC 12712 / WDCM 00102 / Lb 14): gatB, Aspartyl/glutamyl-tRNA(Asn/Gln) amidotransferase subunit B (Q1GBF3; by sequence model)
- Lactobacillus delbrueckii subsp. bulgaricus (strain ATCC BAA-365 / Lb-18): gatB, Aspartyl/glutamyl-tRNA(Asn/Gln) amidotransferase subunit B (Q04BV6; by sequence model)
- Lactobacillus gasseri (strain ATCC 33323 / DSM 20243 / BCRC 14619 / CIP 102991 / JCM 1131 / KCTC 3163 / NCIMB 11718 / NCTC 13722 / AM63): gatB, Aspartyl/glutamyl-tRNA(Asn/Gln) amidotransferase subunit B (Q041K6; by sequence model)
- Lactobacillus helveticus (strain DPC 4571): gatB, Aspartyl/glutamyl-tRNA(Asn/Gln) amidotransferase subunit B (A8YTZ7; by sequence model)
- Lactobacillus johnsonii (strain CNCM I-12250 / La1 / NCC 533): gatB, Aspartyl/glutamyl-tRNA(Asn/Gln) amidotransferase subunit B (P61344; by sequence model)
- Lactococcus lactis subsp. cremoris (strain MG1363): gatB, Aspartyl/glutamyl-tRNA(Asn/Gln) amidotransferase subunit B (A2RHP6; by sequence model)
- Lactococcus lactis subsp. cremoris (strain SK11): gatB, Aspartyl/glutamyl-tRNA(Asn/Gln) amidotransferase subunit B (Q032T2; by sequence model)
- Lactococcus lactis subsp. lactis (strain IL1403) (Streptococcus lactis): gatB, Aspartyl/glutamyl-tRNA(Asn/Gln) amidotransferase subunit B (Q9CJ41; by sequence model)
- Laribacter hongkongensis (strain HLHK9): gatB, Aspartyl/glutamyl-tRNA(Asn/Gln) amidotransferase subunit B (C1D5M8; by sequence model)
- Latilactobacillus sakei subsp. sakei (strain 23K) (Lactobacillus sakei subsp. sakei): gatB, Aspartyl/glutamyl-tRNA(Asn/Gln) amidotransferase subunit B (Q38VD0; by sequence model)
- Lawsonia intracellularis (strain PHE/MN1-00): gatB, Aspartyl/glutamyl-tRNA(Asn/Gln) amidotransferase subunit B (Q1MPL6; by sequence model)
- Legionella pneumophila (strain Corby): gatB, Aspartyl/glutamyl-tRNA(Asn/Gln) amidotransferase subunit B (A5ICP3; by sequence model)
- Legionella pneumophila (strain Lens): gatB, Aspartyl/glutamyl-tRNA(Asn/Gln) amidotransferase subunit B (Q5WVV9; by sequence model)
- Legionella pneumophila (strain Paris): gatB, Aspartyl/glutamyl-tRNA(Asn/Gln) amidotransferase subunit B (Q5X4H4; by sequence model)
- Legionella pneumophila subsp. pneumophila (strain Philadelphia 1 / ATCC 33152 / DSM 7513): gatB, Aspartyl/glutamyl-tRNA(Asn/Gln) amidotransferase subunit B (Q5ZUQ6; by sequence model)
- Leifsonia xyli subsp. xyli (strain CTCB07): gatB, Aspartyl/glutamyl-tRNA(Asn/Gln) amidotransferase subunit B (Q6AEE9; by sequence model)
- Leptospira biflexa serovar Patoc (strain Patoc 1 / ATCC 23582 / Paris): gatB, Aspartyl/glutamyl-tRNA(Asn/Gln) amidotransferase subunit B (B0SNZ7; by sequence model)
- Leptospira biflexa serovar Patoc (strain Patoc 1 / Ames): gatB, Aspartyl/glutamyl-tRNA(Asn/Gln) amidotransferase subunit B (B0SFE8; by sequence model)
- Leptospira borgpetersenii serovar Hardjo-bovis (strain JB197): gatB, Aspartyl/glutamyl-tRNA(Asn/Gln) amidotransferase subunit B (Q04PH9; by sequence model)
- Leptospira borgpetersenii serovar Hardjo-bovis (strain L550): gatB, Aspartyl/glutamyl-tRNA(Asn/Gln) amidotransferase subunit B (Q055U6; by sequence model)
- Leptospira interrogans serogroup Icterohaemorrhagiae serovar Lai (strain 56601): gatB, Aspartyl/glutamyl-tRNA(Asn/Gln) amidotransferase subunit B (Q8F9D9; by sequence model)
- Leptospira interrogans serogroup Icterohaemorrhagiae serovar copenhageni (strain Fiocruz L1-130): gatB, Aspartyl/glutamyl-tRNA(Asn/Gln) amidotransferase subunit B (Q72VS5; by sequence model)
- Levilactobacillus brevis (strain ATCC 367 / BCRC 12310 / CIP 105137 / JCM 1170 / LMG 11437 / NCIMB 947 / NCTC 947) (Lactobacillus brevis): gatB, Aspartyl/glutamyl-tRNA(Asn/Gln) amidotransferase subunit B (Q03Q17; by sequence model)
- Ligilactobacillus salivarius (strain UCC118) (Lactobacillus salivarius): gatB, Aspartyl/glutamyl-tRNA(Asn/Gln) amidotransferase subunit B (Q1WSI0; by sequence model)
- Limosilactobacillus fermentum (strain NBRC 3956 / LMG 18251) (Lactobacillus fermentum): gatB, Aspartyl/glutamyl-tRNA(Asn/Gln) amidotransferase subunit B (B2GDS5; by sequence model)
- Limosilactobacillus reuteri (strain DSM 20016) (Lactobacillus reuteri): gatB, Aspartyl/glutamyl-tRNA(Asn/Gln) amidotransferase subunit B (A5VLG2; by sequence model)
- Limosilactobacillus reuteri subsp. reuteri (strain JCM 1112) (Lactobacillus reuteri): gatB, Aspartyl/glutamyl-tRNA(Asn/Gln) amidotransferase subunit B (B2G8T5; by sequence model)
- Listeria innocua serovar 6a (strain ATCC BAA-680 / CLIP 11262): gatB, Aspartyl/glutamyl-tRNA(Asn/Gln) amidotransferase subunit B (Q92AQ4; by sequence model)
- Listeria monocytogenes serotype 4a (strain HCC23): gatB, Aspartyl/glutamyl-tRNA(Asn/Gln) amidotransferase subunit B (B8DFG9; by sequence model)
- Listeria monocytogenes serotype 4b (strain CLIP80459): gatB, Aspartyl/glutamyl-tRNA(Asn/Gln) amidotransferase subunit B (C1KW53; by sequence model)
- Listeria monocytogenes serotype 4b (strain F2365): gatB, Aspartyl/glutamyl-tRNA(Asn/Gln) amidotransferase subunit B (Q71YR4; by sequence model)
- Listeria monocytogenes serovar 1/2a (strain ATCC BAA-679 / EGD-e): gatB, Aspartyl/glutamyl-tRNA(Asn/Gln) amidotransferase subunit B (Q8Y6D3; by sequence model)
- Listeria welshimeri serovar 6b (strain ATCC 35897 / DSM 20650 / CCUG 15529 / CIP 8149 / NCTC 11857 / SLCC 5334 / V8): gatB, Aspartyl/glutamyl-tRNA(Asn/Gln) amidotransferase subunit B (A0AJK7; by sequence model)
- Lodderomyces elongisporus (strain ATCC 11503 / CBS 2605 / JCM 1781 / NBRC 1676 / NRRL YB-4239) (Yeast) (Saccharomyces elongisporus): PET112, Glutamyl-tRNA(Gln) amidotransferase subunit B, mitochondrial (A5DWJ3; by sequence model)
- Lysinibacillus sphaericus (strain C3-41): gatB, Aspartyl/glutamyl-tRNA(Asn/Gln) amidotransferase subunit B (B1HTX0; by sequence model)
- Macrococcoides caseolyticum (strain JCSC5402) (Macrococcus caseolyticus): gatB, Aspartyl/glutamyl-tRNA(Asn/Gln) amidotransferase subunit B (B9E825; by sequence model)
- Malacoplasma penetrans (strain HF-2) (Mycoplasma penetrans): gatB, Aspartyl/glutamyl-tRNA(Asn/Gln) amidotransferase subunit B (Q8EWJ2; by sequence model)
- Marinobacter nauticus (strain ATCC 700491 / DSM 11845 / VT8) (Marinobacter aquaeolei): gatB, Aspartyl/glutamyl-tRNA(Asn/Gln) amidotransferase subunit B (A1U487; by sequence model)
- Marinomonas sp. (strain MWYL1): gatB, Aspartyl/glutamyl-tRNA(Asn/Gln) amidotransferase subunit B (A6VWM9; by sequence model)
- Mesoplasma florum (strain ATCC 33453 / NBRC 100688 / NCTC 11704 / L1) (Acholeplasma florum): gatB, Aspartyl/glutamyl-tRNA(Asn/Gln) amidotransferase subunit B (Q6F1V4; by sequence model)
- Mesorhizobium japonicum (strain LMG 29417 / CECT 9101 / MAFF 303099) (Mesorhizobium loti (strain MAFF 303099)): gatB, Aspartyl/glutamyl-tRNA(Asn/Gln) amidotransferase subunit B (Q98ND3; by sequence model)
- Methanobrevibacter smithii (strain ATCC 35061 / DSM 861 / OCM 144 / PS): gatB, Aspartyl/glutamyl-tRNA(Asn/Gln) amidotransferase subunit B (A5UM78; by sequence model)
- Methanocaldococcus jannaschii (strain ATCC 43067 / DSM 2661 / JAL-1 / JCM 10045 / NBRC 100440) (Methanococcus jannaschii): gatB, Aspartyl/glutamyl-tRNA(Asn/Gln) amidotransferase subunit B (Q57624; by sequence model)
- Methanococcoides burtonii (strain DSM 6242 / NBRC 107633 / OCM 468 / ACE-M): gatB, Aspartyl/glutamyl-tRNA(Asn/Gln) amidotransferase subunit B (Q12VH2; by sequence model)
- Methanococcus aeolicus (strain ATCC BAA-1280 / DSM 17508 / OCM 812 / Nankai-3): gatB, Aspartyl/glutamyl-tRNA(Asn/Gln) amidotransferase subunit B (A6UU57; by sequence model)
- Methanococcus maripaludis (strain C5 / ATCC BAA-1333): gatB, Aspartyl/glutamyl-tRNA(Asn/Gln) amidotransferase subunit B (A4FXX9; by sequence model)
- Methanococcus maripaludis (strain C6 / ATCC BAA-1332): gatB, Aspartyl/glutamyl-tRNA(Asn/Gln) amidotransferase subunit B (A9AAZ8; by sequence model)
- Methanococcus maripaludis (strain C7 / ATCC BAA-1331): gatB, Aspartyl/glutamyl-tRNA(Asn/Gln) amidotransferase subunit B (A6VFN7; by sequence model)
- Methanococcus maripaludis (strain DSM 14266 / JCM 13030 / NBRC 101832 / S2 / LL): gatB, Aspartyl/glutamyl-tRNA(Asn/Gln) amidotransferase subunit B (P61350; by sequence model)
- Methanococcus vannielii (strain ATCC 35089 / DSM 1224 / JCM 13029 / OCM 148 / SB): gatB, Aspartyl/glutamyl-tRNA(Asn/Gln) amidotransferase subunit B (A6UNT0; by sequence model)
- Methanopyrus kandleri (strain AV19 / DSM 6324 / JCM 9639 / NBRC 100938): gatB, Aspartyl/glutamyl-tRNA(Asn/Gln) amidotransferase subunit B (Q8TWS2; by sequence model)
- Methanoregula boonei (strain DSM 21154 / JCM 14090 / 6A8): gatB, Aspartyl/glutamyl-tRNA(Asn/Gln) amidotransferase subunit B (A7I6L5; by sequence model)
- Methanosarcina acetivorans (strain ATCC 35395 / DSM 2834 / JCM 12185 / C2A): gatB, Aspartyl/glutamyl-tRNA(Asn/Gln) amidotransferase subunit B (Q8THJ0; by sequence model)
- Methanosarcina barkeri (strain Fusaro / DSM 804): gatB, Aspartyl/glutamyl-tRNA(Asn/Gln) amidotransferase subunit B (Q46E34; by sequence model)
- Methanosarcina mazei (strain ATCC BAA-159 / DSM 3647 / Goe1 / Go1 / JCM 11833 / OCM 88) (Methanosarcina frisia): gatB, Aspartyl/glutamyl-tRNA(Asn/Gln) amidotransferase subunit B (Q8PXJ0; by sequence model)
- Methanosphaera stadtmanae (strain ATCC 43021 / DSM 3091 / JCM 11832 / MCB-3): gatB, Aspartyl/glutamyl-tRNA(Asn/Gln) amidotransferase subunit B (Q2NHE8; by sequence model)
- Methanospirillum hungatei JF-1 (strain ATCC 27890 / DSM 864 / NBRC 100397 / JF-1): gatB, Aspartyl/glutamyl-tRNA(Asn/Gln) amidotransferase subunit B (Q2FQM1; by sequence model)
- Methanothermobacter thermautotrophicus (strain ATCC 29096 / DSM 1053 / JCM 10044 / NBRC 100330 / Delta H) (Methanobacterium thermoautotrophicum): gatB, Aspartyl/glutamyl-tRNA(Asn/Gln) amidotransferase subunit B (O27341; by sequence model)
- Methylacidiphilum infernorum (isolate V4) (Methylokorus infernorum (strain V4)): gatB, Aspartyl/glutamyl-tRNA(Asn/Gln) amidotransferase subunit B (B3DWT5; by sequence model)
- Methylobacillus flagellatus (strain ATCC 51484 / DSM 6875 / VKM B-1610 / KT): gatB, Aspartyl/glutamyl-tRNA(Asn/Gln) amidotransferase subunit B (Q1GYD4; by sequence model)
- Methylobacterium nodulans (strain LMG 21967 / CNCM I-2342 / ORS 2060): gatB, Aspartyl/glutamyl-tRNA(Asn/Gln) amidotransferase subunit B (B8IL55; by sequence model)
- Methylobacterium radiotolerans (strain ATCC 27329 / DSM 1819 / JCM 2831 / NBRC 15690 / NCIMB 10815 / 0-1): gatB, Aspartyl/glutamyl-tRNA(Asn/Gln) amidotransferase subunit B (B1LUB2; by sequence model)
- Methylobacterium sp. (strain 4-46): gatB, Aspartyl/glutamyl-tRNA(Asn/Gln) amidotransferase subunit B (B0UHC4; by sequence model)
- Methylocella silvestris (strain DSM 15510 / CIP 108128 / LMG 27833 / NCIMB 13906 / BL2): gatB, Aspartyl/glutamyl-tRNA(Asn/Gln) amidotransferase subunit B (B8EPC0; by sequence model)
- Methylococcus capsulatus (strain ATCC 33009 / NCIMB 11132 / Bath): gatB, Aspartyl/glutamyl-tRNA(Asn/Gln) amidotransferase subunit B (Q60CK9; by sequence model)
- Methylorubrum extorquens (strain CM4 / NCIMB 13688) (Methylobacterium extorquens): gatB, Aspartyl/glutamyl-tRNA(Asn/Gln) amidotransferase subunit B (B7KTR5; by sequence model)
- Methylorubrum extorquens (strain PA1) (Methylobacterium extorquens): gatB, Aspartyl/glutamyl-tRNA(Asn/Gln) amidotransferase subunit B (A9VWZ8; by sequence model)
- Methylorubrum populi (strain ATCC BAA-705 / NCIMB 13946 / BJ001) (Methylobacterium populi): gatB, Aspartyl/glutamyl-tRNA(Asn/Gln) amidotransferase subunit B (B1ZIK6; by sequence model)
- Meyerozyma guilliermondii (strain ATCC 6260 / CBS 566 / DSM 6381 / JCM 1539 / NBRC 10279 / NRRL Y-324) (Yeast) (Candida guilliermondii): PET112, Glutamyl-tRNA(Gln) amidotransferase subunit B, mitochondrial (A5DE65; by sequence model)
- Micromonas commoda (Picoplanktonic green alga): GATB1, Glutamyl-tRNA(Gln) amidotransferase subunit B-1, chloroplastic/mitochondrial (C1E9T6; by sequence model); GATB2, Glutamyl-tRNA(Gln) amidotransferase subunit B-2, chloroplastic/mitochondrial (C1FJ20; by sequence model)
- Micromonas pusilla (strain CCMP1545) (Picoplanktonic green alga): GATB1, Glutamyl-tRNA(Gln) amidotransferase subunit B-1, chloroplastic/mitochondrial (C1MIE8; by sequence model); GATB2, Glutamyl-tRNA(Gln) amidotransferase subunit B-2, chloroplastic/mitochondrial (C1N138; by sequence model)
- Moorella thermoacetica (strain ATCC 39073 / JCM 9320): gatB, Aspartyl/glutamyl-tRNA(Asn/Gln) amidotransferase subunit B (Q2RGY5; by sequence model)
- Moraxella catarrhalis (Branhamella catarrhalis): gatB, Aspartyl/glutamyl-tRNA(Asn/Gln) amidotransferase subunit B (Q49092; by sequence model)
- Mus musculus (Mouse): Gatb, Glutamyl-tRNA(Gln) amidotransferase subunit B, mitochondrial (Q99JT1; by sequence model)
- Mycobacterium avium (strain 104): gatB, Aspartyl/glutamyl-tRNA(Asn/Gln) amidotransferase subunit B (A0QJD1; by sequence model)
- Mycobacterium bovis (strain ATCC BAA-935 / AF2122/97): gatB, Aspartyl/glutamyl-tRNA(Asn/Gln) amidotransferase subunit B (P64200; by sequence model)
- Mycobacterium bovis (strain BCG / Pasteur 1173P2): gatB, Aspartyl/glutamyl-tRNA(Asn/Gln) amidotransferase subunit B (A1KN04; by sequence model)
- Mycobacterium bovis (strain BCG / Tokyo 172 / ATCC 35737 / TMC 1019): gatB, Aspartyl/glutamyl-tRNA(Asn/Gln) amidotransferase subunit B (C1AGC5; by sequence model)
- Mycobacterium leprae (strain Br4923): gatB, Aspartyl/glutamyl-tRNA(Asn/Gln) amidotransferase subunit B (B8ZS22; by sequence model)
- Mycobacterium leprae (strain TN): gatB, Aspartyl/glutamyl-tRNA(Asn/Gln) amidotransferase subunit B (O33107; by sequence model)
- Mycobacterium sp. (strain JLS): gatB, Aspartyl/glutamyl-tRNA(Asn/Gln) amidotransferase subunit B (A3PXN5; by sequence model)
- Mycobacterium sp. (strain KMS): gatB, Aspartyl/glutamyl-tRNA(Asn/Gln) amidotransferase subunit B (A1UE81; by sequence model)
- Mycobacterium sp. (strain MCS): gatB, Aspartyl/glutamyl-tRNA(Asn/Gln) amidotransferase subunit B (Q1BAT1; by sequence model)
- Mycobacterium tuberculosis (strain ATCC 25177 / H37Ra): gatB, Aspartyl/glutamyl-tRNA(Asn/Gln) amidotransferase subunit B (A5U721; by sequence model)
- Mycobacterium tuberculosis (strain ATCC 25618 / H37Rv): gatB, Aspartyl/glutamyl-tRNA(Asn/Gln) amidotransferase subunit B (P9WN61; by sequence model)
- Mycobacterium tuberculosis (strain CDC 1551 / Oshkosh): gatB, Aspartyl/glutamyl-tRNA(Asn/Gln) amidotransferase subunit B (P9WN60; by sequence model)
- Mycolicibacterium paratuberculosis (strain ATCC BAA-968 / K-10) (Mycobacterium paratuberculosis): gatB, Aspartyl/glutamyl-tRNA(Asn/Gln) amidotransferase subunit B (P61346; by sequence model)
- Mycolicibacterium smegmatis (strain ATCC 700084 / mc(2)155) (Mycobacterium smegmatis): gatB, Aspartyl/glutamyl-tRNA(Asn/Gln) amidotransferase subunit B (A0QUX1; by sequence model)
- Mycoplasma capricolum subsp. capricolum (strain California kid / ATCC 27343 / NCTC 10154): gatB, Aspartyl/glutamyl-tRNA(Asn/Gln) amidotransferase subunit B (Q2SRE4; by sequence model)
- Mycoplasma mobile (strain ATCC 43663 / 163K / NCTC 11711) (Mesomycoplasma mobile): gatB, Aspartyl/glutamyl-tRNA(Asn/Gln) amidotransferase subunit B (Q6KHR6; by sequence model)
- Mycoplasma mycoides subsp. mycoides SC (strain CCUG 32753 / NCTC 10114 / PG1): gatB, Aspartyl/glutamyl-tRNA(Asn/Gln) amidotransferase subunit B (P61345; by sequence model)
- Mycoplasmoides gallisepticum (strain R(low / passage 15 / clone 2)) (Mycoplasma gallisepticum): gatB, Aspartyl/glutamyl-tRNA(Asn/Gln) amidotransferase subunit B (Q7NAN0; by sequence model)
- Mycoplasmoides genitalium (strain ATCC 33530 / DSM 19775 / NCTC 10195 / G37) (Mycoplasma genitalium): gatB, Aspartyl/glutamyl-tRNA(Asn/Gln) amidotransferase subunit B (P47346; by sequence model)
- Mycoplasmoides pneumoniae (strain ATCC 29342 / M129 / Subtype 1) (Mycoplasma pneumoniae): gatB, Aspartyl/glutamyl-tRNA(Asn/Gln) amidotransferase subunit B (P75533; by sequence model)
- Mycoplasmopsis agalactiae (strain NCTC 10123 / CIP 59.7 / PG2) (Mycoplasma agalactiae): gatB, Aspartyl/glutamyl-tRNA(Asn/Gln) amidotransferase subunit B (A5IZF7; by sequence model)
- Mycoplasmopsis pulmonis (strain UAB CTIP) (Mycoplasma pulmonis): gatB, Aspartyl/glutamyl-tRNA(Asn/Gln) amidotransferase subunit B (Q98R09; by sequence model)
- Mycoplasmopsis synoviae (strain 53) (Mycoplasma synoviae): gatB, Aspartyl/glutamyl-tRNA(Asn/Gln) amidotransferase subunit B (Q4A6V9; by sequence model)
- Mycosarcoma maydis (Corn smut fungus) (Ustilago maydis): UMAG_10688, Glutamyl-tRNA(Gln) amidotransferase subunit B, mitochondrial (Q4P525; by sequence model)
- Myxococcus xanthus (strain DK1622): gatB, Aspartyl/glutamyl-tRNA(Asn/Gln) amidotransferase subunit B (Q1DCA2; by sequence model)
- Naegleria gruberi (Amoeba): NAEGRDRAFT_36099, Glutamyl-tRNA(Gln) amidotransferase subunit B, mitochondrial (D2V9W6; by sequence model)
- Natronomonas pharaonis (strain ATCC 35678 / DSM 2160 / CIP 103997 / JCM 8858 / NBRC 14720 / NCIMB 2260 / Gabara) (Halobacterium pharaonis): gatB, Aspartyl/glutamyl-tRNA(Asn/Gln) amidotransferase subunit B (Q3IT33; by sequence model)
- Neisseria gonorrhoeae (strain ATCC 700825 / FA 1090): gatB, Aspartyl/glutamyl-tRNA(Asn/Gln) amidotransferase subunit B (Q5F8V0; by sequence model)
- Neisseria gonorrhoeae (strain NCCP11945): gatB, Aspartyl/glutamyl-tRNA(Asn/Gln) amidotransferase subunit B (B4RM87; by sequence model)
- Neisseria meningitidis serogroup A / serotype 4A (strain DSM 15465 / Z2491): gatB, Aspartyl/glutamyl-tRNA(Asn/Gln) amidotransferase subunit B (Q9JTZ3; by sequence model)
- Neisseria meningitidis serogroup B (strain ATCC BAA-335 / MC58): gatB, Aspartyl/glutamyl-tRNA(Asn/Gln) amidotransferase subunit B (Q9JYZ7; by sequence model)
- Neisseria meningitidis serogroup C (strain 053442): gatB, Aspartyl/glutamyl-tRNA(Asn/Gln) amidotransferase subunit B (A9M005; by sequence model)
- Neisseria meningitidis serogroup C / serotype 2a (strain ATCC 700532 / DSM 15464 / FAM18): gatB, Aspartyl/glutamyl-tRNA(Asn/Gln) amidotransferase subunit B (A1KUI0; by sequence model)
- Neurospora crassa (strain ATCC 24698 / 74-OR23-1A / CBS 708.71 / DSM 1257 / FGSC 987): NCU09025, Glutamyl-tRNA(Gln) amidotransferase subunit B, mitochondrial (Q7S2V0; by sequence model)
- Nitratidesulfovibrio vulgaris (strain ATCC 29579 / DSM 644 / CCUG 34227 / NCIMB 8303 / VKM B-1760 / Hildenborough) (Desulfovibrio vulgaris): gatB, Aspartyl/glutamyl-tRNA(Asn/Gln) amidotransferase subunit B (Q72AV5; by sequence model)
- Nitratidesulfovibrio vulgaris (strain DP4) (Desulfovibrio vulgaris): gatB, Aspartyl/glutamyl-tRNA(Asn/Gln) amidotransferase subunit B (A1VCY2; by sequence model)
- Nitratidesulfovibrio vulgaris (strain DSM 19637 / Miyazaki F) (Desulfovibrio vulgaris): gatB, Aspartyl/glutamyl-tRNA(Asn/Gln) amidotransferase subunit B (B8DKV6; by sequence model)
- Nitrobacter hamburgensis (strain DSM 10229 / NCIMB 13809 / X14): gatB, Aspartyl/glutamyl-tRNA(Asn/Gln) amidotransferase subunit B (Q1QL34; by sequence model)
- Nitrobacter winogradskyi (strain ATCC 25391 / DSM 10237 / CIP 104748 / NCIMB 11846 / Nb-255): gatB, Aspartyl/glutamyl-tRNA(Asn/Gln) amidotransferase subunit B (Q3SR35; by sequence model)
- Nitrosococcus oceani (strain ATCC 19707 / BCRC 17464 / JCM 30415 / NCIMB 11848 / C-107): gatB, Aspartyl/glutamyl-tRNA(Asn/Gln) amidotransferase subunit B (Q3J9M1; by sequence model)
- Nitrosomonas europaea (strain ATCC 19718 / CIP 103999 / KCTC 2705 / NBRC 14298): gatB, Aspartyl/glutamyl-tRNA(Asn/Gln) amidotransferase subunit B (Q82T56; by sequence model)
- Nitrosomonas eutropha (strain DSM 101675 / C91 / Nm57): gatB, Aspartyl/glutamyl-tRNA(Asn/Gln) amidotransferase subunit B (Q0AFP3; by sequence model)
- Nitrosospira multiformis (strain ATCC 25196 / NCIMB 11849 / C 71): gatB, Aspartyl/glutamyl-tRNA(Asn/Gln) amidotransferase subunit B (Q2YC90; by sequence model)
- Nocardia farcinica (strain IFM 10152): gatB, Aspartyl/glutamyl-tRNA(Asn/Gln) amidotransferase subunit B (Q5YRV4; by sequence model)
- Nocardioides sp. (strain ATCC BAA-499 / JS614): gatB, Aspartyl/glutamyl-tRNA(Asn/Gln) amidotransferase subunit B (A1SMA0; by sequence model)
- Nostoc punctiforme (strain ATCC 29133 / PCC 73102): gatB, Aspartyl/glutamyl-tRNA(Asn/Gln) amidotransferase subunit B (B2J8F0; by sequence model)
- Nostoc sp. (strain PCC 7120 / SAG 25.82 / UTEX 2576): gatB, Aspartyl/glutamyl-tRNA(Asn/Gln) amidotransferase subunit B (Q8YX22; by sequence model)
- Novosphingobium aromaticivorans (strain ATCC 700278 / DSM 12444 / CCUG 56034 / CIP 105152 / NBRC 16084 / F199): gatB, Aspartyl/glutamyl-tRNA(Asn/Gln) amidotransferase subunit B (Q2G4F6; by sequence model)
- Oceanobacillus iheyensis (strain DSM 14371 / CIP 107618 / JCM 11309 / KCTC 3954 / HTE831): gatB, Aspartyl/glutamyl-tRNA(Asn/Gln) amidotransferase subunit B (Q8ES77; by sequence model)
- Oenococcus oeni (strain ATCC BAA-331 / PSU-1): gatB, Aspartyl/glutamyl-tRNA(Asn/Gln) amidotransferase subunit B (Q04DD2; by sequence model)
- Oleidesulfovibrio alaskensis (strain ATCC BAA-1058 / DSM 17464 / G20) (Desulfovibrio alaskensis): gatB, Aspartyl/glutamyl-tRNA(Asn/Gln) amidotransferase subunit B (Q30Y35; by sequence model)
- Opitutus terrae (strain DSM 11246 / JCM 15787 / PB90-1): gatB, Aspartyl/glutamyl-tRNA(Asn/Gln) amidotransferase subunit B (B1ZQN4; by sequence model)
- Orientia tsutsugamushi (strain Boryong) (Rickettsia tsutsugamushi): gatB, Aspartyl/glutamyl-tRNA(Asn/Gln) amidotransferase subunit B (A5CEC9; by sequence model)
- Orientia tsutsugamushi (strain Ikeda) (Rickettsia tsutsugamushi): gatB, Aspartyl/glutamyl-tRNA(Asn/Gln) amidotransferase subunit B (B3CQQ8; by sequence model)
- Oryza sativa subsp. indica (Rice): GATB, Glutamyl-tRNA(Gln) amidotransferase subunit B, chloroplastic/mitochondrial (A2ZF53; by sequence model)
- Oryza sativa subsp. japonica (Rice): GATB, Glutamyl-tRNA(Gln) amidotransferase subunit B, chloroplastic/mitochondrial (Q2R2Z0; by sequence model)
- Ostreococcus lucimarinus (strain CCE9901): GATB, Glutamyl-tRNA(Gln) amidotransferase subunit B, chloroplastic/mitochondrial (A4S450; by sequence model)
- Ostreococcus tauri (Marine green alga): GATB, Glutamyl-tRNA(Gln) amidotransferase subunit B, chloroplastic/mitochondrial (Q00YU3; by sequence model)
- Paenarthrobacter aurescens (strain TC1): gatB, Aspartyl/glutamyl-tRNA(Asn/Gln) amidotransferase subunit B (A1R4R2; by sequence model)
- Paraburkholderia phymatum (strain DSM 17167 / CIP 108236 / LMG 21445 / STM815) (Burkholderia phymatum): gatB, Aspartyl/glutamyl-tRNA(Asn/Gln) amidotransferase subunit B (B2JJW3; by sequence model)
- Paraburkholderia phytofirmans (strain DSM 17436 / LMG 22146 / PsJN) (Burkholderia phytofirmans): gatB, Aspartyl/glutamyl-tRNA(Asn/Gln) amidotransferase subunit B (B2T1M5; by sequence model)
- Paraburkholderia xenovorans (strain LB400): gatB, Aspartyl/glutamyl-tRNA(Asn/Gln) amidotransferase subunit B (Q146Y4; by sequence model)
- Paracoccidioides brasiliensis: Glutamyl-tRNA(Gln) amidotransferase subunit B, mitochondrial (Q208S2; by sequence model)
- Paracoccidioides brasiliensis (strain Pb18): PADG_00638, Glutamyl-tRNA(Gln) amidotransferase subunit B, mitochondrial (C1G198; by sequence model)
- Paracoccidioides lutzii (strain ATCC MYA-826 / Pb01) (Paracoccidioides brasiliensis): PAAG_01970, Glutamyl-tRNA(Gln) amidotransferase subunit B, mitochondrial (C1GTX5; by sequence model)
- Paramagnetospirillum magneticum (strain ATCC 700264 / AMB-1) (Magnetospirillum magneticum): gatB, Aspartyl/glutamyl-tRNA(Asn/Gln) amidotransferase subunit B (Q2W6Y7; by sequence model)
- Parasynechococcus marenigrum (strain WH8102): gatB, Aspartyl/glutamyl-tRNA(Asn/Gln) amidotransferase subunit B (Q7U3S3; by sequence model)
- Paulinella chromatophora (Freshwater filose amoeba): PCC_0364, Glutamyl-tRNA(Gln) amidotransferase subunit B, organellar chromatophore (B1X4D6; by sequence model)
- Pediococcus pentosaceus (strain ATCC 25745 / CCUG 21536 / LMG 10740 / 183-1w): gatB, Aspartyl/glutamyl-tRNA(Asn/Gln) amidotransferase subunit B (Q03EG6; by sequence model)
- Pelagibacter ubique (strain HTCC1062): gatB, Aspartyl/glutamyl-tRNA(Asn/Gln) amidotransferase subunit B (Q4FLQ8; by sequence model)
- Pelobacter propionicus (strain DSM 2379 / NBRC 103807 / OttBd1): gatB, Aspartyl/glutamyl-tRNA(Asn/Gln) amidotransferase subunit B (A1ATL4; by sequence model)
- Pelodictyon phaeoclathratiforme (strain DSM 5477 / BU-1): gatB, Aspartyl/glutamyl-tRNA(Asn/Gln) amidotransferase subunit B (B4SBR1; by sequence model)
